FMN regulon
Agrobacterium tumefaciens str. C58 (Cereon), RegPrecise 3

Biological process: Riboflavin biosynthesis
Effector: Flavin mononucleotide
Regulator family: RF00050
Regulog: FMN - Rhizobiales
Regulator type: RNA regulatory element
Size: 1 genes in 1 operons
Method: comparative genomics reconstruction; positions are relative to the first gene's start codon

Regulated operons:
Operon ribB
  Element: GTTGTTCTCAGGGCG... at -270 (score 112.6)
  ribB (Atu1895): 3,4-dihydroxy-2-butanone 4-phosphate synthase
